Organism: Mycoplasmoides pneumoniae (strain ATCC 29342 / M129 / Subtype 1) (Mycoplasma pneumoniae)

Sub-pathway: carbamoyl phosphate from L-arginine
Step 1 of 2: Putative arginine deiminase, gene arcA (MPN_304/MPN_305), UniProt P75475, EC 3.5.3.6
  L-arginine + H2O = L-citrulline + NH4(+) [RHEA:19597]
  Location: Cytoplasm
Step 2 of 2: Ornithine carbamoyltransferase, catabolic, gene arcB (MPN_306), UniProt P75473, EC 2.1.3.3
  carbamoyl phosphate + L-ornithine = L-citrulline + phosphate + H(+) [RHEA:19513]
  Location: Cytoplasm
  Evidence for the pathway: by sequence model

Pathway: L-arginine degradation via ADI pathway (amino-acid degradation) in Mycoplasmoides pneumoniae (strain ATCC 29342 / M129 / Subtype 1) (Mycoplasma pneumoniae).
